Reaction: H(+) + O-(S-2E-tetradecenoylpantetheine-4'-phosphoryl)-L-serine residue + NADPH = NADP(+) + O-(S-tetradecanoylpantetheine-4'-phosphoryl)-L-serine residue
Mass and charge balanced.
Compounds:
- H(+) (MNXM1; mnx:PROTON), H, charge 1, SMILES [H+]
- O-(S-2E-tetradecenoylpantetheine-4'-phosphoryl)-L-serine residue (MNXM728723; chebi:78475), C28H49N3O9PS*2, charge -1, SMILES [*]N[C@@H](COP(=O)([O-])OCC(C)(C)[C@@H](O)C(=O)NCCC(=O)NCCSC(=O)/C=C/CCCCCCCCCCC)C([*])=O
- NADPH (MNXM738702; chebi:57783), C21H26N7O17P3, charge -4, SMILES NC(=O)C1=CN([C@@H]2O[C@H](COP(=O)([O-])OP(=O)([O-])OC[C@H]3O[C@@H](N4C=NC5=C4N=CN=C5N)[C@H](OP(=O)([O-])[O-])[C@@H]3O)[C@@H](O)[C@H]2O)C=CC1
- NADP(+) (MNXM5; chebi:58349), C21H25N7O17P3, charge -3, SMILES NC(=O)C1=CC=C[N+]([C@@H]2O[C@H](COP(=O)([O-])OP(=O)([O-])OC[C@H]3O[C@@H](N4C=NC5=C4N=CN=C5N)[C@H](OP(=O)([O-])[O-])[C@@H]3O)[C@@H](O)[C@H]2O)=C1
- O-(S-tetradecanoylpantetheine-4'-phosphoryl)-L-serine residue (MNXM728549; chebi:78477), C28H51N3O9PS*2, charge -1, SMILES [*]N[C@@H](COP(=O)([O-])OCC(C)(C)[C@@H](O)C(=O)NCCC(=O)NCCSC(=O)CCCCCCCCCCCCC)C([*])=O

The same reaction in each source database:
- MetaCyc: a myristoyl-[acp] + NADP+ <= a (2E)-tetradec-2-enoyl-[acp] + NADPH + H+
- MetaCyc: a myristoyl-[acp domain within a fatty acid synthase] + NADP+ <= a (2E)-tetradec-2-enoyl-[acp domain within a fatty acid synthase] + NADPH + H+

Names: trans tetradec-2-enoyl-[acyl-carrier-protein] reductase; trans tetradec-2-enoyl-[ACP] reductase; enoyl-[acyl-carrier-protein] reductase (NADPH, Si-specific); enoyl-[acyl-carrier-protein] reductase; enoyl-[acyl-carrier-protein] reductase (NADPH, Re-specific); fatty-acid synthase system; fatty-acyl-CoA synthase system
EC numbers: 1.3.1.10 (enoyl-[acyl-carrier-protein] reductase (NADPH, Si-specific)); 1.3.1.104 (enoyl-[acyl-carrier-protein] reductase); 1.3.1.39 (enoyl-[acyl-carrier-protein] reductase (NADPH, Re-specific)); 2.3.1.85 (fatty-acid synthase system); 2.3.1.86 (fatty-acyl-CoA synthase system)
Source identifiers: MetaCyc RXN-9538, MetaCyc RXN66-638
MetaNetX MNXR149086
